ARMC1: innate immunity interactions
Curated in InnateDB. Organism: Homo sapiens.

APP physically associates with ARMC1 (physical association). protein array, PMID 21832049